PaaR regulon
Silicibacter pomeroyi DSS-3, RegPrecise 3

Biological process: Phenylacetic acid degradation
Effector: Phenylacetyl-CoA
Regulator family: TetR
Regulator locus tag: SPO0743
Regulog: PaaR - Rhodobacterales
Regulator type: Transcription factor
Regulation mode: repressor
Size: 7 genes in 3 operons
Method: comparative genomics reconstruction; positions are relative to the first gene's start codon

Regulated operons:
Operon paaF-paaY-paaK-paaR
  Site: ATTGACCAACCGTTCGGTTTAT at -61 (score 6.4)
  paaF (SPO0740): Enoyl-CoA hydratase (EC 4.2.1.17)
  paaY (SPO0741): thioesterase superfamily protein
  paaK (SPO0742): Phenylacetate-coenzyme A ligase (EC 6.2.1.30)
  paaR (SPO0743): Transcriptional regulator of phenylacetic acid degradation, TetR family
Operon paaZ-paaX
  Site: ATTGACCGACCGTTCGGTCGCG at -90 (score 5.4)
  paaZ (SPO0735): Aldehyde dehydrogenase (EC 1.2.1.3), PaaZ
  paaX (SPO0734): Phenylacetic acid degradation operon negative regulatory protein paaX
Operon paaG
  Site: ATAAACCGAACGGTTGGTCAAT at -63 (score 6.4)
  paaG (SPO0739): Enoyl-CoA hydratase (EC 4.2.1.17)
